Reaction: (1S,2S,4R)-endo-fenchol + NADP(+) = H(+) + (1S,4R)-fenchone + NADPH
Mass and charge balanced.
Compounds:
- (1S,2S,4R)-endo-fenchol (MNXM1371317; chebi:15405), C10H18O, charge 0, SMILES CC1(C)[C@@H]2CC[C@@](C)(C2)[C@@H]1O
- NADP(+) (MNXM5; chebi:58349), C21H25N7O17P3, charge -3, SMILES NC(=O)C1=CC=C[N+]([C@@H]2O[C@H](COP(=O)([O-])OP(=O)([O-])OC[C@H]3O[C@@H](N4C=NC5=C4N=CN=C5N)[C@H](OP(=O)([O-])[O-])[C@@H]3O)[C@@H](O)[C@H]2O)=C1
- H(+) (MNXM1; mnx:PROTON), H, charge 1, SMILES [H+]
- (1S,4R)-fenchone (MNXM4162; chebi:165), C10H16O, charge 0, SMILES CC1(C)C(=O)[C@@]2(C)CC[C@@H]1C2
- NADPH (MNXM738702; chebi:57783), C21H26N7O17P3, charge -4, SMILES NC(=O)C1=CN([C@@H]2O[C@H](COP(=O)([O-])OP(=O)([O-])OC[C@H]3O[C@@H](N4C=NC5=C4N=CN=C5N)[C@H](OP(=O)([O-])[O-])[C@@H]3O)[C@@H](O)[C@H]2O)C=CC1

The same reaction in each source database:
- Rhea: (1S,2S,4R)-endo-fenchol + NADP(+) = (1S,4R)-fenchone + NADPH + H(+)

Names: (-)-endo-fenchol dehydrogenase
EC numbers: 1.1.1.322 ((-)-endo-fenchol dehydrogenase)
Source identifiers: Rhea 32335
MetaNetX MNXR166764
